Hedgehog Pathway Inhibitors against Tumor Microenvironment
Hedgehog Pathway Inhibitors against Tumor Microenvironment. Silpa Gampala, et al. Cells. 2021 Nov;10(11):3135. PMC8619966, F2

Potential for combination of HH signaling inhibition with immunotherapy.

Automatic matches of the figure's words to Mus musculus gene names (unchecked): tor, mic, Tal1, Smo
